22-hydroxycholesterol
Mus musculus, Comparative Toxicogenomics Database, MeSH C003585

22-hydroxycholesterol results in increased expression of mRNA:
- Aldh1a2, Srebf1 (PMID 16763553)

22-hydroxycholesterol results in increased activity of protein:
- Nr1h3 (PMID 9603267)

22-hydroxycholesterol results in increased expression of protein:
- Srebf1 (PMID 16763553)

Interactions in context:
- 22-hydroxycholesterol promotes the reaction [SREBF1 protein binds to ALDH1A1 promoter] (PMID 16763553)
- 22-hydroxycholesterol promotes the reaction [SREBF1 protein binds to ALDH1A2 promoter] (PMID 16763553)
- SULT2B1 protein inhibits the reaction [3,5-diethoxycarbonyl-1,4-dihydrocollidine results in increased abundance of 22-hydroxycholesterol] (PMID 27052460)

Effects on cell and tissue processes:
- [3,5-diethoxycarbonyl-1,4-dihydrocollidine results in increased positive regulation of cholesterol metabolic process] which results in increased abundance of 22-hydroxycholesterol, in Liver, Multipotent Stem Cells (PMID 27052460)
- [22-hydroxycholesterol co-treated with Alitretinoin] inhibits the reaction [8-((4-chlorophenyl)thio)cyclic-3',5'-AMP results in increased positive regulation of lipid transport], in Macrophages, Cell Line (PMID 16415093)
- [22-hydroxycholesterol co-treated with Alitretinoin] inhibits the reaction [8-((4-chlorophenyl)thio)cyclic-3',5'-AMP results in increased positive regulation of lipid transport], in Macrophages, Peritoneal, Cells, Cultured (PMID 16415093)
- [22-hydroxycholesterol co-treated with Alitretinoin] inhibits the reaction [[8-((4-chlorophenyl)thio)cyclic-3',5'-AMP results in increased positive regulation of lipid transport] which results in increased export of Cholesterol], in Macrophages, Cell Line (PMID 16415093)
- [22-hydroxycholesterol co-treated with Alitretinoin] inhibits the reaction [[8-((4-chlorophenyl)thio)cyclic-3',5'-AMP results in increased positive regulation of lipid transport] which results in increased export of Cholesterol], in Macrophages, Peritoneal, Cells, Cultured (PMID 16415093)
- [22-hydroxycholesterol co-treated with Alitretinoin] inhibits the reaction [[8-((4-chlorophenyl)thio)cyclic-3',5'-AMP results in increased positive regulation of lipid transport] which results in increased export of Phospholipids], in Macrophages, Cell Line (PMID 16415093)
- 22-hydroxycholesterol inhibits the reaction [mevastatin inhibits the reaction [[8-((4-chlorophenyl)thio)cyclic-3',5'-AMP results in increased positive regulation of lipid transport] which results in increased export of Cholesterol]], in Macrophages, Cell Line (PMID 16415093)
- 22-hydroxycholesterol inhibits the reaction [pitavastatin inhibits the reaction [8-((4-chlorophenyl)thio)cyclic-3',5'-AMP results in increased positive regulation of lipid transport]], in Macrophages, Cell Line (PMID 16415093)
- 22-hydroxycholesterol results in increased positive regulation of progesterone biosynthetic process, in Leydig Cells, Cell Line, Tumor (PMID 29575470)
- bisphenol AF inhibits the reaction [22-hydroxycholesterol results in increased positive regulation of progesterone biosynthetic process], in Leydig Cells, Cell Line, Tumor (PMID 29575470)
- 22-hydroxycholesterol results in increased progesterone biosynthetic process, in Leydig Cells, Cell Line, Tumor (PMID 24740604)
- Hydrocarbons, Chlorinated inhibits the reaction [22-hydroxycholesterol results in increased progesterone biosynthetic process], in Leydig Cells, Cell Line, Tumor (PMID 24740604)
- 22-hydroxycholesterol results in increased progesterone secretion, in Testis, Leydig Cells, Cell Line, Tumor (PMID 31132478)
- 22-hydroxycholesterol results in increased progesterone secretion, in Leydig Cells, Cell Line (PMID 34627990)
- 22-hydroxycholesterol results in increased testosterone secretion, in Leydig Cells, Cells, Cultured (PMID 33766575)
- Atrazine inhibits the reaction [22-hydroxycholesterol results in increased testosterone secretion], in Leydig Cells, Cells, Cultured (PMID 33766575)
